Pathway: L-histidine biosynthesis
Organism: Legionella pneumophila subsp. pneumophila (strain Philadelphia 1 / ATCC 33152 / DSM 7513)

Class: Amino-acid biosynthesis

Sub-pathway: L-histidine from 5-phospho-alpha-D-ribose 1-diphosphate
Step 4 of 9: 1-(5-phosphoribosyl)-5-[(5-phosphoribosylamino)methylideneamino] imidazole-4-carboxamide isomerase, gene hisA (lpg1195), UniProt Q5ZW91, EC 5.3.1.16
  1-(5-phospho-beta-D-ribosyl)-5-[(5-phospho-beta-D-ribosylamino)methylideneamino]imidazole-4-carboxamide = 5-[(5-phospho-1-deoxy-D-ribulos-1-ylimino)methylamino]-1-(5-phospho-beta-D-ribosyl)imidazole-4-carboxamide [RHEA:15469]
  Location: Cytoplasm
  Evidence for the pathway: by sequence model
Step 5 of 9: Imidazole glycerol phosphate synthase subunit HisH 1, gene hisH1 (lpg0750), UniProt Q5ZXI1, EC 4.3.2.10, 3.5.1.2
  5-[(5-phospho-1-deoxy-D-ribulos-1-ylimino)methylamino]-1-(5-phospho-beta-D-ribosyl)imidazole-4-carboxamide + L-glutamine = D-erythro-1-(imidazol-4-yl)glycerol 3-phosphate + 5-amino-1-(5-phospho-beta-D-ribosyl)imidazole-4-carboxamide + L-glutamate + H(+) [RHEA:24793]
  L-glutamine + H2O = L-glutamate + NH4(+) [RHEA:15889]
  Location: Cytoplasm
  Evidence for the pathway: by sequence model
Step 5 of 9: Imidazole glycerol phosphate synthase subunit HisH 2, gene hisH2 (lpg1196), UniProt Q5ZW90, EC 4.3.2.10, 3.5.1.2
  5-[(5-phospho-1-deoxy-D-ribulos-1-ylimino)methylamino]-1-(5-phospho-beta-D-ribosyl)imidazole-4-carboxamide + L-glutamine = D-erythro-1-(imidazol-4-yl)glycerol 3-phosphate + 5-amino-1-(5-phospho-beta-D-ribosyl)imidazole-4-carboxamide + L-glutamate + H(+) [RHEA:24793]
  L-glutamine + H2O = L-glutamate + NH4(+) [RHEA:15889]
  Location: Cytoplasm
  Evidence for the pathway: by sequence model
Step 6 of 9: Histidine biosynthesis bifunctional protein HisB, gene hisB (lpg1197), UniProt Q5ZW89, EC 3.1.3.15, 4.2.1.19
  D-erythro-1-(imidazol-4-yl)glycerol 3-phosphate = 3-(imidazol-4-yl)-2-oxopropyl phosphate + H2O [RHEA:11040]
  L-histidinol phosphate + H2O = L-histidinol + phosphate [RHEA:14465]
  Cofactors: Mg(2+), Zn(2+)
  Location: Cytoplasm
  Evidence for the pathway: by sequence model
Step 7 of 9: Histidinol-phosphate aminotransferase 1, gene hisC1 (lpg1198), UniProt Q5ZW88, EC 2.6.1.9
  L-histidinol phosphate + 2-oxoglutarate = 3-(imidazol-4-yl)-2-oxopropyl phosphate + L-glutamate [RHEA:23744]
  Cofactors: pyridoxal 5'-phosphate
  Evidence for the pathway: by sequence model
Step 7 of 9: Histidinol-phosphate aminotransferase 2, gene hisC2 (lpg1998), UniProt Q5ZU10, EC 2.6.1.9
  L-histidinol phosphate + 2-oxoglutarate = 3-(imidazol-4-yl)-2-oxopropyl phosphate + L-glutamate [RHEA:23744]
  Cofactors: pyridoxal 5'-phosphate
  Evidence for the pathway: by sequence model
Step 8 of 9: Histidine biosynthesis bifunctional protein HisB, gene hisB (lpg1197), UniProt Q5ZW89, EC 3.1.3.15, 4.2.1.19
  D-erythro-1-(imidazol-4-yl)glycerol 3-phosphate = 3-(imidazol-4-yl)-2-oxopropyl phosphate + H2O [RHEA:11040]
  L-histidinol phosphate + H2O = L-histidinol + phosphate [RHEA:14465]
  Cofactors: Mg(2+), Zn(2+)
  Location: Cytoplasm
  Evidence for the pathway: by sequence model
Step 9 of 9: Histidinol dehydrogenase, gene hisD (lpg1199), UniProt Q5ZW87, EC 1.1.1.23
  L-histidinol + 2 NAD(+) + H2O = L-histidine + 2 NADH + 3 H(+) [RHEA:20641]
  Cofactors: Zn(2+)
  Evidence for the pathway: by sequence model
